Reaction: Tetradecadienoyl Carnitine [side 1] = Tetradecadienoyl Carnitine [side 2]
Mass and charge balanced. Transport between compartments.

The same reaction in each source database:
- BiGG: Tetradecadienoyl Carnitine [model boundary] = Tetradecadienoyl Carnitine [extracellular]
- BiGG: Tetradecadienoyl Carnitine [extracellular] = Tetradecadienoyl Carnitine [cytosol]

Names: Exchange of Tetradecadienoyl Carnitine; Transport of Tetradecadienoyl Carnitine into Extra Cellular Space

Source identifiers: BiGG EX_tetdec2crn_e, BiGG TETDEC2CRNe
MetaNetX MNXR157133
